Pathway figure: Graphical summary of the effects of Alix on angiogenesis via hP-MSC–derived EVs
Paper: Alix-mediated selective packaging of β-catenin into extracellular vesicles enhances their proangiogenic function. Rui Li, et al. J Biol Chem. 2026 Mar;302(3). PMC12966736, F7
Candidate Homo sapiens genes, from OCR of the figure and alias matching: PDCD6IP, CTNNB1, HNF4A, KDR, VEGFA, ANGPT1, TM7SF2

Caption: Graphical summary of the effects of Alix on angiogenesis via hP-MSC–derived EVs. Alix promotes the selective sorting of β-catenin into EVs through their interaction. Consequently, the β-catenin signaling pathway is activated, which increases the expression of angiogenesis-related genes via transcriptional mechanisms, thereby augmenting the angiogenic potency of endothelial cells. Alix, apoptosis-linked gene 2–interacting protein X; ER, endoplasmic reticulum; EV, extracellular vesicle; hP-MSC, human placenta–derived mesenchymal stem cell; ILV, intraluminal vesicle; MVB, multivesicular body; TCF, T-cell factor, transcription factor, the major end point mediators of Wnt signaling
